Idi1: innate immunity interactions
Curated in InnateDB. Organism: Mus musculus.

- Mir342 interacts with Idi1 (transcriptional regulation; Mir342 rna, Idi1 rna). enzymatic study, epithelial cell, embryonic kidney cell line, PMID 26938778